Organism: Homo sapiens

Complexes listed under this subunit:
1. [this subunit] x2 [PDB; PDB:4mtl]

Subunit: METTL21C